Pathway figure: Five signaling pathways associated with macrophage polarization which are highlighted by pink color
Paper: Dissecting metabolic landscape of alveolar macrophage. Sunayana Malla, et al. Sci Rep. 2024;14(NA). PMC11621776, F6
Text mining of the figure suggests these Homo sapiens genes: GYS2, IL33, IFNG

Caption: The five signaling pathways associated with macrophage polarization which are highlighted by pink color. The connection of each signaling pathway to the polarization to either M1 phase or M2 phase is denoted by brown and blue arrows respectively. The black arrows connect the signaling pathway to its key signaling protein(s) which are then connected to each activated phase. The complex interrelationship between signaling pathway and regulatory network is shown by connecting the pathway highlighted in yellow to the signaling pathway in pink by green arrows
